Reduced, Gonadotropin releasing hormone, hypothalamus leads to Reduced, Luteinizing hormone (LH), plasma
Key event relationship 691, AOP-Wiki
Upstream event: Reduced, Gonadotropin releasing hormone, hypothalamus
Downstream event: Reduced, Luteinizing hormone (LH), plasma

Part of:
- Cyclooxygenase inhibition leading to reproductive dysfunction via interference with meiotic prophase I /metaphase I transition (AOP 102)
- Cyclooxygenase inhibition leading to reproductive dysfunction via interference with spindle assembly checkpoint (AOP 103)